pathway: One carbon pool by folate

ModelSEED model template for microbial. Each reaction is followed by the functional roles that bring it into a model.

NAD + Tetrahydrofolate <=> NADH + H+ + Dihydrofolate (rxn00684; conditional)
NAD + Dihydrofolate <=> NADH + H+ + Folate (rxn01601; conditional)
2 NADPH + 2 H+ + Folate <=> 2 NADP + Tetrahydrofolate (rxn12649; conditional)
NADP + Tetrahydrofolate <=> NADPH + H+ + Dihydrofolate (rxn00686; conditional)
  requires: FolM Alternative dihydrofolate reductase 1 OR Dihydrofolate reductase (EC 1.5.1.3) OR Alternative dihydrofolate reductase 2
NADP + Dihydrofolate <=> NADPH + H+ + Folate (rxn01602; conditional)
  requires: FolM Alternative dihydrofolate reductase 1 OR Dihydrofolate reductase (EC 1.5.1.3) OR Alternative dihydrofolate reductase 2
2 NAD + Tetrahydrofolate <=> 2 NADH + 2 H+ + Folate (rxn14120; conditional)
H2O + NADP + 10-Formyltetrahydrofolate <=> NADPH + CO2 + H+ + Tetrahydrofolate (rxn00688; conditional)
  requires: formyltetrahydrofolate dehydrogenase (EC 1.5.1.6)
ATP + Formate + Tetrahydrofolate <=> ADP + Phosphate + 10-Formyltetrahydrofolate (rxn00690; conditional)
  requires: Formate--tetrahydrofolate ligase (EC 6.3.4.3)
10-Formyltetrahydrofolate + L-Methionyl-tRNA <=> H+ + Tetrahydrofolate + N-Formylmethionyl-tRNA (rxn06538; conditional)
Tetrahydrofolate + Trimethylsulfonium <=> H+ + 5-Methyltetrahydrofolate + Methyl sulfide (rxn01875; conditional)
NADP + 5-Methyltetrahydrofolate <=> NADPH + H+ + 5-10-Methylenetetrahydrofolate (rxn00910; conditional)
  requires: 5,10-methylenetetrahydrofolate reductase (EC 1.5.1.20)
NAD + 5-10-Methylenetetrahydrofolate <=> NADH + 5-10-Methenyltetrahydrofolate (rxn00906; conditional)
H2O + 5-10-Methenyltetrahydrofolate <=> H+ + 10-Formyltetrahydrofolate (rxn01211; conditional)
  requires: Formate--tetrahydrofolate ligase (EC 6.3.4.3) OR (Methylenetetrahydrofolate dehydrogenase (NADP+) (EC 1.5.1.5) AND Methenyltetrahydrofolate cyclohydrolase (EC 3.5.4.9))
NADP + 5-10-Methylenetetrahydrofolate <=> NADPH + 5-10-Methenyltetrahydrofolate (rxn00907; conditional)
  requires: Methylenetetrahydrofolate dehydrogenase (NADP+) (EC 1.5.1.5) AND Methenyltetrahydrofolate cyclohydrolase (EC 3.5.4.9)
H2O + 5-10-Methenyltetrahydrofolate <=> H+ + 5-Formyltetrahydrofolate (rxn01652; conditional)
ATP + 5-Formyltetrahydrofolate => ADP + Phosphate + 5-10-Methenyltetrahydrofolate (rxn01653; conditional)
  requires: 5-formyltetrahydrofolate cyclo-ligase (EC 6.3.3.2)
NH3 + 5-10-Methenyltetrahydrofolate => 2 H+ + 5-Formiminotetrahydrofolate (rxn01654; conditional)
  requires: Formiminotetrahydrofolate cyclodeaminase (EC 4.3.1.4) OR formimidoyltetrahydrofolate cyclodeaminase (EC 4.3.1.4)
L-Glutamate + 5-Formiminotetrahydrofolate <=> Tetrahydrofolate + N-Formimino-L-glutamate (rxn01641; conditional)
  requires: Glutamate formiminotransferase (EC 2.1.2.5)
2 H+ + Tetrahydrofolate + N-Formyl-GAR <=> H2O + 5-10-Methenyltetrahydrofolate + GAR (rxn03005; conditional)
  requires: phosphoribosylglycinamide formyltransferase (EC 2.1.2.2)
H2O + D-Alanine + 5-10-Methylenetetrahydrofolate <=> Tetrahydrofolate + 2-Methylserine (rxn00911; conditional)
L-Glutamate + 5-Formyltetrahydrofolate <=> H+ + Tetrahydrofolate + N-Formyl-L-glutamate (rxn02283; conditional)
NAD + 5-Methyltetrahydrofolate <=> NADH + H+ + 5-10-Methylenetetrahydrofolate (rxn04954; conditional)
  requires: 5,10-methylenetetrahydrofolate reductase (EC 1.5.1.20)